A tailoring enzyme of natural product biosynthesis.

Organism: Streptomyces arginensis
Cluster: arginomycin (MIBiG BGC0000883)
Cofactors: Pyridoxal phosphate
PLP-dependent aminotransferase acting twice in β-methylarginine biosynthesis: it converts L-arginine to 5-guanidino-2-oxopentanoate, the substrate of the C-methyltransferase ArgN, and transaminates the methylated keto acid to (2S,3R)-β-methylarginine, a residue of arginomycin.

Reaction 1: deamination. Transamination of L-arginine with 2-oxoglutarate to give 5-guanidino-2-oxopentanoate
  N=C(N)NCCC[C@H](N)C(=O)O => N=C(N)NCCCC(=O)C(=O)O (the product is the substrate of the C-methyltransferase ArgN) [intermediate]
  reaction SMARTS: [#7H2:1]-[#6@@H:2](-[#6H2:3]-[#6H2:4]-[#6H2:5]-[#7H:6]-[#6:7](=[#7H:8])-[#7H2:9])-[#6:10](=[#8:11])-[#8H:12]>>[#8]=[#6H0:2](-[#6H2:3]-[#6H2:4]-[#6H2:5]-[#7H:6]-[#6:7](=[#7H:8])-[#7H2:9])-[#6:10](=[#8:11])-[#8H:12]
  Rhea 78819, EC 2.6.1.125
  evidence: Heterologous expression; doi:10.1128/AEM.01172-14
Reaction 2: amination. Transamination of (3R)-5-guanidino-3-methyl-2-oxopentanoate with L-aspartate to give (2S,3R)-3-methyl-L-arginine
  C[C@H](CCNC(=N)N)C(=O)C(=O)O => C[C@H](CCNC(=N)N)[C@H](N)C(=O)O (L-aspartate is the amino donor; the product is incorporated into arginomycin) [intermediate]
  reaction SMARTS: [#6H3:1]-[#6@H:2](-[#6H2:3]-[#6H2:4]-[#7H:5]-[#6:6](=[#7H:7])-[#7H2:8])-[#6:9](=[#8:10])-[#6:11](=[#8:12])-[#8H:13]>>[#7]-[#6@@H:9](-[#6@H:2](-[#6H3:1])-[#6H2:3]-[#6H2:4]-[#7H:5]-[#6:6](=[#7H:7])-[#7H2:8])-[#6:11](=[#8:12])-[#8H:13]
  Rhea 78823, EC 2.6.1.126
  evidence: Heterologous expression, In vitro assay; doi:10.1128/AEM.01172-14

References: doi:10.1128/AEM.01172-14

The enzyme is ArgM, Aminotransferase (MITE MITE0000545; uniprot M1T1K4, genpept AGG35703.1).